CX3CL1: innate immunity interactions
Curated in InnateDB. Organism: Homo sapiens.

CX3CL1 interacts with RELA (physical association; CX3CL1 dna). chromatin immunoprecipitation assay, epithelial cell of lung, lung adenocarcinoma cell line, PMID 18230685; affinity chromatography technology, epithelial cell of lung, lung adenocarcinoma cell line, PMID 18230685
CX3CR1 interacts with CX3CL1 (physical association). experimental interaction detection, PMID 10488147; saturation binding, lymphocyte, chronic myeloid leukemia cell line, PMID 9390561; solution state nmr, PMID 9931005